SPAG9
Type: protein
Organism: Homo sapiens
Identifier: O60271
Protein name: C-Jun-amino-terminal kinase-interacting protein 4

Curated causal relations that act on it:
- CDON (Cell adhesion molecule-related/down-regulated by oncogenes) up-regulates the activity of SPAG9 by binding.
  Evidence (PMID 17074887; Homo sapiens, myoblast): In this study, we report that the cdo intracellular region interacts with jlp, a scaffold protein for the p38alpha/beta mapk pathway.
  Evidence (PMID 18678706; Homo sapiens, myoblast; p38 together with Bnip-2 and CDC42 to activate p38alfa/beta activity): During myoblast differentiation, the promyogenic cell surface receptor cdo binds to the p38alpha/beta pathway scaffold protein jlp and, via jlp, p38alpha/beta itself.